EC 2.7.1.94: acylglycerol kinase

Other names: monoacylglycerol kinase
Class: Transferases (EC 2.-.-.-) > Transferring phosphorus-containing groups (EC 2.7.-.-) > Phosphotransferases with an alcohol group as acceptor (EC 2.7.1.-)
Reaction catalysed:
- a monoacylglycerol + ATP = a monoacyl-sn-glycero-3-phosphate + ADP + H(+)
Rhea reactions: a monoacylglycerol + ATP = a monoacyl-sn-glycero-3-phosphate + ADP + H(+) (RHEA:19293)
Comments:
- Acts on both 1- and 2-acylglycerols.
Cofactors recorded on its proteins: Mg(2+) (5)
Pathways recorded on its proteins:
- Lipid metabolism; glycerolipid metabolism (5)

Swiss-Prot proteins (5 in 5 organisms):
- Danio rerio (Zebrafish) (Brachydanio rerio): agk (Q7ZW00)
- Homo sapiens (Human): AGK (Q53H12)
- Mus musculus (Mouse): Agk (Q9ESW4)
- Pongo abelii (Sumatran orangutan) (Pongo pygmaeus abelii): AGK (Q5RED7)
- Xenopus laevis (African clawed frog): agk (Q7ZYJ3)
